Candidate Homo sapiens genes, from OCR of the figure and alias matching: TNF, BAX, ADAMTS5, ADAMTS8, FGFR3, GDF5, CCL2, TLR4, HES1, JAG2, MTOR

Caption: The Notch signaling pathway influences the pathological processes of OA-related cartilage, subchondral bone, and synovium by regulating relevant cytokines. In cartilage, it regulates chondrocyte apoptosis/hypertrophy, ECM degradation, inflammation, senescence, and microenvironment. In subchondral bone, Notch signaling affects subchondral bone by regulating bone cell dysfunction and subchondral bone remodeling imbalance. Additionally, it may also participate in this process by regulating the function of SF. (Created in https://BioRender.com)
Paper: The Notch signaling pathway in regulating bone and cartilage homeostasis: novel insights into the pathogenesis and therapeutics of osteoarthritis. Haixia Wang, et al. Cell Commun Signal. 2026;24(NA). PMC12822221, F4
Pathway figure: Notch signaling pathway influences the pathological processes of OA-related cartilage, subchondral bone, and synovium by regulating relevant cytokines
